Bifunctional purine biosynthesis protein ADE17 (ADE17, YMR120C, UniProt P38009); also called Phosphoribosylaminoimidazolecarboxamide formyltransferase, 5-aminoimidazole-4-carboxamide ribonucleotide formyltransferase, AICAR transformylase, IMP cyclohydrolase, ATIC, IMP synthase, Inosinicase

Organism: Saccharomyces cerevisiae S288C
EC: 2.1.2.3, 3.5.4.10
Location: Cytoplasmic
General function: Involved in IMP cyclohydrolase activity
Specific function: 10-formyltetrahydrofolate + 5-amino-1-(5- phospho-D-ribosyl)imidazole-4-carboxamide = tetrahydrofolate + 5- formamido-1-(5-phospho-D-ribosyl)imidazole-4-carboxamide

Reactions
Tetrahydrofolic acid + FAICAR => N10-Formyl-THF + 5-Amino-1-(5-phospho-D-ribosyl)imidazole-4-carboxamide
Inosinic acid + water <=> Phosphoribosyl formamidocarboxamide
5-Amino-1-(5-phospho-D-ribosyl)imidazole-4-carboxamide + N10-Formyl-THF <=> 5,6,7,8-Tetrahydrofolic acid + Phosphoribosyl formamidocarboxamide

Pathways
One Carbon Pool by Folate I (PW002468); Purine metabolism (ec00230)

Metabolites
N10-Formyl-THF; Tetrahydrofolic acid; Phosphoribosyl formamidocarboxamide; Inosinic acid; 5,6,7,8-Tetrahydrofolic acid; 10-Formyltetrahydrofolic acid; 5-Amino-1-(5-phospho-D-ribosyl)imidazole-4-carboxamide; water; FAICAR

Gene Ontology
Function: hydrolase activity; hydrolase activity, acting on carbon-nitrogen (but not peptide) bonds; hydrolase activity, acting on carbon-nitrogen (but not peptide) bonds, in cyclic amidines; phosphoribosylaminoimidazolecarboxamide formyltransferase activity; cyclohydrolase activity; IMP cyclohydrolase activity; transferase activity, transferring one-carbon groups; catalytic activity; methyltransferase activity; glycine hydroxymethyltransferase activity; transferase activity; hydroxymethyl-, formyl- and related transferase activity
Process: nitrogen compound metabolic process; cellular nitrogen compound metabolic process; nucleobase, nucleoside, nucleotide and nucleic acid metabolic process; nucleobase, nucleoside and nucleotide metabolic process; nucleoside phosphate metabolic process; nucleotide metabolic process; purine nucleotide metabolic process; purine nucleotide biosynthetic process; purine nucleoside monophosphate biosynthetic process; purine ribonucleoside monophosphate biosynthetic process; IMP biosynthetic process; metabolic process

References
PMID 9169872, PMID 7895733, PMID 14562106, PMID 18407956